# Neu3 (Sialidase-3, Q9JMH7), Mus musculus

Lipid metabolism enzyme curated in SwissLipids (SLP:000001371). Curated reactions: 4.

1. H2O + Ganglioside GD1a (d18:1) => Ganglioside GM1 (d18:1) + N-acetylneuraminate (RHEA:47857)
2. β-D-galactosyl-(1→3)-β-D-galactosaminyl-(1→4)-[ α-N-acetylneuraminosyl-(2→3)]-β-D-galactosyl-(1→4)-β-D-glucosyl-(1↔1ʼ)-ceramide + H2O => N-acetylneuraminate + beta-D-galactosyl-(1->3)-N-acetyl-beta-D-galactosaminyl-(1->4)-beta-D-galactosyl-(1->4)-beta-D-glucosyl-(11')-ceramide (RHEA:47873)
3. Ganglioside GM1 (d18:1) + H2O => N-acetylneuraminate + Ganglioside GA1 (d18:1) (RHEA:48073)
4. H2O + Ganglioside GM2 (d18:1) => Ganglioside GA2 (d18:1) + N-acetylneuraminate (RHEA:48069)